Possible Homo sapiens genes, matched automatically to the figure's text: G6PD, GPI, TKTL2, PGAM1, LDHB, LDHA

Caption: G6PD shunts glucose-6-phosphate away from glycolysis and into the oxidative arm of the PPP. Transketolase (TKT) and transketolase-like 2 (TKTL2) shunt xylulose-5-phosphate back into the glycolytic pathway. Only those glycolytic enzymes that are discussed specifically in the text are shown: glucose phosphate isomerase (GPI), PGAM1, PKM2, and LDHA and LDHB. Also shown are MCT4 and MCT1, which transport lactate out of and into cells, respectively.
Paper: HIF-1 mediates metabolic responses to intratumoral hypoxia and oncogenic mutations. Gregg L. Semenza. J Clin Invest. 2013 Sep 3;123(9):3664-3671. PMC3754249, F3
Pathway figure: HIF-1 mediates metabolic responses to intratumoral hypoxia and oncogenic mutations
